Pyridoxine 5'-phosphate biosynthesis in Parasynechococcus marenigrum (strain WH8102)

Class: Cofactor biosynthesis

Sub-pathway: pyridoxine 5'-phosphate from D-erythrose 4-phosphate
Step 5 of 5: Pyridoxine 5'-phosphate synthase, gene pdxJ (SYNW0910), UniProt Q7U7S1, EC 2.6.99.2
  3-amino-2-oxopropyl phosphate + 1-deoxy-D-xylulose 5-phosphate = pyridoxine 5'-phosphate + phosphate + 2 H2O + H(+) [RHEA:15265]
  Location: Cytoplasm
  Evidence for the pathway: by sequence model
